Cth: innate immunity interactions
Curated in InnateDB. Organism: Mus musculus.

- Complex of 291 interactors (physical association; G3bp1 rna, Mug1 rna, Sepsecs rna, Kif24 rna, Rtn3 rna, Tmem210 rna, Bpifb5 rna, Bcas1 rna, Mamld1 rna, 4933411K16Rik rna, Mfge8 rna, Tead3 rna, Cope rna, P4htm rna, Dnttip1 rna, Rab11fip2 rna, Dnajc10 rna, Src rna, Fbxo28 rna, Fstl4 rna, Mrpl15 rna, Zc3h10 rna, Mob3b rna, Mt4 rna, Bdkrb1 rna, Hmox1 rna, 6030452D12Rik rna, Ubr3 rna, Ikbke rna, Ctnna1 rna, Dcaf7 rna, Kndc1 rna, Camk1g rna, Dcaf5 rna, Hira rna, Ranbp2 rna, Kpnb1 rna, Mink1 rna, BC025446 rna, 1700019G17Rik rna, Ddx17 rna, Taar9 rna, Pgf rna, Mapk8ip2 rna, Rps2 rna, Slc25a4 rna, Chid1 rna, Slc25a1 rna, Pycrl rna, Tmprss3 rna, Gm6460 rna, Draxin rna, Tnxb rna, Fus rna, Rangap1 rna, Stk17b rna, Gtpbp6 rna, Fgfr4 rna, Miox rna, 2310061C15Rik rna, Tnrc6c rna, Nlrc5 rna, Epn1 rna, Dlst rna, Neu1 rna, Asb13 rna, Rere rna, Luc7l2 rna, Srsf1 rna, Ccnc rna, Ebf4 rna, Chd4 rna, Mknk2 rna, Hadh rna, Scarf2 rna, 2310036O22Rik rna, Acsf2 rna, Cxcr4 rna, Ddi2 rna, Mtch2 rna, Zfp692 rna, Ifngr2 rna, March6 rna, Rundc3a rna, Snhg3 rna, Kpna2 rna, Sox15 rna, BC005537 rna, Hdac10 rna, Pcsk7 rna, Npm3 rna, Pfkl rna, Gabarap rna, Serpina10 rna, Ddx51 rna, Sdk2 rna, Csnk1g2 rna, Pi4ka rna, Rnf115 rna, Sumo3 rna, Gnpat rna, Masp2 rna, Tbrg4 rna, Vamp2 rna, Sdf2l1 rna, Alg9 rna, Cth rna, Parvg rna, Tssk5 rna, Sh3rf1 rna, Zranb2 rna, Sec24c rna, Recql5 rna, Psmd6 rna, Parl rna, Rsl24d1 rna, Rnf5 rna, Mdn1 rna, Rab4b rna, Rexo1 rna, Thumpd3 rna, Atp13a2 rna, Pou2af1 rna, Timm23 rna, Chd3 rna, Tmbim6 rna, Ifrd2 rna, Srsf5 rna, Gnas rna, Smg5 rna, Hnrnpab rna, Mal rna, Pex19 rna, Srpr rna, Rnf4 rna, Olfr1163 rna, Traf2 rna, Bap1 rna, Aspa rna, Shisa5 rna, Acaca rna, Ddx50 rna, Olfr684 rna, Rbx1 rna, Coq6 rna, Dtnb rna, Eif4g1 rna, Morc2a rna, Opn5 rna, Anapc2 rna, Lrrc33 rna, Rabggtb rna, Pdia6 rna, Tcf3 rna, Glt8d1 rna, Wdr61 rna, Inhbb rna, Adnp2 rna, Ilf3 rna, Ubp1 rna, Ranbp3 rna, R3hdm1 rna, Mcm7 rna, Xrn2 rna, Hiat1 rna, Mcm4 rna, Pa2g4 rna, P2rx4 rna, Dand5 rna, Slc29a1 rna, Elovl1 rna, Ccna2 rna, Rbm38 rna, Dtymk rna, Appbp2 rna, ORF61 rna, Mef2d rna, Mkrn1 rna, Tkt rna, Ddx49 rna, Dgkz rna, Amy1 rna, Nat10 rna, Ankzf1 rna, Cabin1 rna, Ptp4a2 rna, Lactb2 rna, Pml rna, Imp3 rna, Polr2d rna, Bst2 rna, Emd rna, 2010204K13Rik rna, D4Wsu53e rna, Lrrc71 rna, Rcl1 rna, Arhgap23 rna, Ahcy rna, Bhlhe40 rna, Cyb5r1 rna, Bag3 rna, Ivns1abp rna, Lphn1 rna, Ak2 rna, Spcs3 rna, Tug1 rna, Nedd8 rna, B4galt1 rna, Pitpnm2 rna, 2410001C21Rik rna, Actc1 rna, Rasal1 rna, Rnf123 rna, TDPOZ1 rna, 1300001I01Rik rna, Xrcc6bp1 rna, Rer1 rna, Cyb5b rna, Pcnp rna, Stmn1 rna, Nup62 rna, Gna11 rna, Ncapd2 rna, Dpp7 rna, Vipas39 rna, Arfgap1 rna, Cd72 rna, Mll2 rna, Klhdc2 rna, Mll3 rna, Rmnd1 rna, 2810008D09Rik rna, Wdr77 rna, Slc35c2 rna, Tlk2 rna, Pdcd6 rna, Irf3 rna, Rgl2 rna, Rrnad1 rna, Clk1 rna, BC005624 rna, Zcchc17 rna, Fermt3 rna, Dync1li1 rna, Ing4 rna, Ace rna, Mettl22 rna, Tef rna, Dnaja3 rna, Pafah1b3 rna, Pdcd11 rna, Atp2a1 rna, Sall1 rna, Ctsa rna, Atg4d rna, Rbm6 rna, Slc25a12 rna, Psmb7 rna, Dctn2 rna, Ino80 rna, Chtop rna, Fbxl3 rna, Bmi1 rna, Csnk1d rna, Arl1 rna, Clcn4-2 rna, Tuba3a rna, Oxct1 rna, Trim25 rna, Tbc1d23 rna, Pnp rna, Mbtd1 rna, Trim11 rna, Akt3 rna, Kif1c rna, Prpsap1 rna, Smap2 rna, Larp1 rna, Olfr456 rna, Supt4h1 rna, Spata2 rna, Uhrf1bp1l rna, Sae1 rna). rna immunoprecipitation, B cell, spleen, PMID 23553835